Relations of Homo sapiens S100A13 in Comparative Toxicogenomics Database, through Pathway Commons
Gene-to-gene relations here were derived automatically, often by joining two papers through a shared chemical. They need not mean that one gene acts on the other.

S100A13 has its state changed by ADRA1A [PMID 16766622, 20030735]; ADRA1B [PMID 16766622, 20030735]; ADRA1D [PMID 16766622, 20030735]; ADRA2A [PMID 16766622, 20030735]; ADRA2B [PMID 16766622, 20030735]; ADRA2C [PMID 16766622, 20030735]; AGT [PMID 16766622, 18331727]; AKT1 [PMID 16094411, 16766622]; ATOX1 [PMID 16262243, 16766622, 32278528]; ATP2B1 [PMID 16452157, 16766622]; ATP2B4 [PMID 16452157, 16766622]; ATP7A [PMID 11350187, 14985339, 15467011, 15923132, 16262243, 16766622 and 6 more]; ATP7B [PMID 16262243, 16549536, 16766622, 24368744, 24522273, 32278528]; BDKRB1 [PMID 16766622]; BDKRB2 [PMID 15363968, 16766622, 17571167, 18054572]; C5 [PMID 16766622, 19284563, 19346296]; CASR [PMID 16766622, 17041782, 19781536, 21562303]; CAV3 [PMID 16766622, 21294223]; CCL11 [PMID 10984371, 16766622]; CCL13 [PMID 10984371, 16766622]; CCL2 [PMID 10984371, 16766622, 16771778]; CCL5 [PMID 10984371, 16766622]; CCL7 [PMID 10984371, 16766622]; CCR10 [PMID 12055238, 16766622]; CCR4 [PMID 12055238, 16766622].
S100A13 has its state changed by CCR8 [PMID 12055238, 16766622]; CCR9 [PMID 12055238, 16766622]; CD28 [PMID 14607919, 16766622]; CHRM1 [PMID 12456425, 16766622]; CHRNA7 [PMID 16766622, 21051662, 21715663]; CHRNB2 [PMID 16766622, 21715663]; CLDN3 [PMID 16262243, 16766622, 23053666]; CLDN4 [PMID 16262243, 16766622, 23053666]; CXCL10 [PMID 16766622, 25833952]; CXCL12 [PMID 10984371, 11872090, 16766622]; CXCL2 [PMID 16766622, 25833952]; CXCL5 [PMID 16766622, 25833952]; CXCL8 [PMID 10984371, 11298490, 15748943, 16766622]; CXCL9 [PMID 12517959, 16766622, 25833952]; CXCR1 [PMID 11298490, 12055238, 16766622]; CXCR2 [PMID 11298490, 16766622, 25833952]; CXCR3 [PMID 12055238, 12517959, 16766622, 25833952]; CXCR4 [PMID 12055238, 16766622]; CXCR5 [PMID 12055238, 16766622]; CYP2E1 [PMID 16766622, 19028543]; CYSLTR1 [PMID 8014876, 9934474, 10391245, 10462554, 10509933, 11093801 and 6 more]; CYSLTR2 [PMID 11093801, 16766622]; EDN1 [PMID 16766622, 19429182]; EGF [PMID 11527950, 16766622]; F2 [PMID 2125206, 16766622, 22244921].
S100A13 has its state changed by F2RL1 [PMID 16766622, 16793902, 17571167]; F2RL3 [PMID 16702038, 16766622]; GPBAR1 [PMID 16766622, 23022524]; HCAR3 [PMID 16766622, 19237584]; HRH1 [PMID 2419744, 11238657, 16766622, 19443731, 32061592]; HRH4 [PMID 11181941, 16766622, 17507084]; IFNG [PMID 16766622, 23747339, 26609140]; IL1B [PMID 16766622, 23747339]; ITPR1 [PMID 16766622, 17241155]; KCNN4 [PMID 14985237, 16766622]; KDR [PMID 16766622]; KNG1 [PMID 10535458, 15363968, 16766622, 18054572]; MTHFR [PMID 16262243, 16766622, 24583748]; OR1D2 [PMID 16766622, 21454470]; P2RX3 [PMID 12694404, 16766622]; P2RX7 [PMID 16766622]; P2RY1 [PMID 12694404, 16766622]; P2RY2 [PMID 16766622]; P2RY4 [PMID 12694404, 16766622]; PAFAH1B1 [PMID 15001556, 16766622]; PDGFB [PMID 16766622, 19576918]; PKD1 [PMID 15001556, 16766622]; PKD2 [PMID 15001556, 16766622]; PLA2G1B [PMID 15528384, 16766622]; PON2 [PMID 16141008, 16766622].
S100A13 has its state changed by PRKCE [PMID 16766622, 16793902]; PRKD1 [PMID 15471852, 16766622]; PTGDR2 [PMID 16256979, 16766622]; PTGIR [PMID 16766622]; PTH [PMID 16094769, 16766622]; RYR1 [PMID 16372898, 16766622, 18719443, 19191329]; SCO1 [PMID 16262243, 16766622, 21563821]; SCO2 [PMID 16262243, 16766622, 21563821, 23345593]; SCT [PMID 1220513, 16766622]; SELENBP1 [PMID 16262243, 16766622, 23720494]; SLC31A1 [PMID 16262243, 16766622, 25594011, 32278528]; SLC31A2 [PMID 16262243, 16766622, 24522273]; SMIM1 [PMID 16262243, 16766622, 23720494]; SPHK1 [PMID 16766622]; STIM1 [PMID 16766622, 18439569]; TGFA [PMID 9263032, 11527950, 16766622]; TGFB1 [PMID 15703175, 16766622]; TNF [PMID 16766622, 18704935, 23747339, 26609140]; TRPA1 [PMID 16766622, 17314320, 17684094, 19507004]; TRPC1 [PMID 16766622, 24953315]; TRPC6 [PMID 11535132, 14551041, 16766622, 21562303]; TRPM2 [PMID 16766622, 22036725]; TRPM7 [PMID 16766622, 19515901]; TRPV1 [PMID 11606325, 16597917, 16766622, 17332266, 17508023, 19602228]; TRPV2 [PMID 16766622].
S100A13 has its state changed by TRPV4 [PMID 16766622, 18355916]; TRPV5 [PMID 16766622, 23747339]; TRPV6 [PMID 16766622, 17292493, 19996302, 21146870, 30170189]; VEGFA [PMID 14551041, 16766622, 30524369].
S100A13 is affected by (+)-catechin [PMID 24763279]; 17beta-estradiol [PMID 23019147]; 5-aza-2'-deoxycytidine [PMID 23300844]; Arsenic [PMID 25304211]; CGP 52608 [PMID 28238834]; Ca ++; Copper [PMID 16262243]; FR900359 [PMID 37730182]; Zinc deficiency [PMID 18356318]; aflatoxin B1 [PMID 20106945, 27153756]; all-trans-retinoic acid [PMID 33167477]; antimycin A [PMID 33512557]; aristolochic acid A [PMID 33212167]; benzo[a]pyrene [PMID 20106945, 21632981, 30157460, 32234424]; benzo[a]pyrene diol epoxide I [PMID 19150397, 20018196]; bisphenol A [PMID 37567409]; caffeine [PMID 35688186]; calcium dichloride; cisplatin [PMID 23300844]; copper(I) chloride; copper(II) sulfate [PMID 19549813]; crocidolite asbestos [PMID 29523930]; cyclosporin A [PMID 25562108]; dicrotophos [PMID 28302478]; dimethyl sulfoxide [PMID 24834073].
S100A13 is affected by doxorubicin [PMID 29385562, 29803840]; entinostat [PMID 27188386]; fenpyroximate [PMID 33512557]; hydrogen peroxide [PMID 20044591]; ivermectin [PMID 32959892]; methyl methanesulfonate [PMID 23649840]; methylmercury chloride [PMID 23179753, 27188386]; ouabain [PMID 17268060]; paracetamol [PMID 21420995, 33387578]; perfluorooctanoic acid [PMID 26879310]; pyrimidifen [PMID 33512557]; quercetin [PMID 21632981]; rotenone [PMID 33512557]; sodium arsenite [PMID 21297353, 28595984, 30528433, 34032870]; thapsigargin [PMID 19442820].
S100A13 is in a complex with FGF1; RORA; SYT1.